Organism: Burkholderia vietnamiensis (strain G4 / LMG 22486) (Burkholderia cepacia (strain R1808))

Member: S-adenosylmethionine:tRNA ribosyltransferase-isomerase, gene queA (Bcep1808_0684), UniProt A4JBP3, EC 2.4.99.17
  7-aminomethyl-7-carbaguanosine(34) in tRNA + S-adenosyl-L-methionine = epoxyqueuosine(34) in tRNA + adenine + L-methionine + 2 H(+) [RHEA:32155]
  Location: Cytoplasm
  Evidence for the pathway: by sequence model
Member: NADPH-dependent 7-cyano-7-deazaguanine reductase, gene queF (Bcep1808_2843), UniProt A4JHT1, EC 1.7.1.13
  7-aminomethyl-7-carbaguanine + 2 NADP(+) = 7-cyano-7-carbaguanine + 2 NADPH + 3 H(+) [RHEA:13409]
  Location: Cytoplasm
  Evidence for the pathway: by sequence model

Pathway: tRNA-queuosine biosynthesis (trna modification) in Burkholderia vietnamiensis (strain G4 / LMG 22486) (Burkholderia cepacia (strain R1808)).
